ORMDL3: innate immunity interactions
Curated in InnateDB. Organism: Homo sapiens.

CREB1 transcriptionally upregulates the ORMDL3 promoter (transcriptional regulation; ORMDL3 DNA). chromatin immunoprecipitation assay, epithelial cell of lung, lung adenocarcinoma cell line, PMID 22546552
EP300 transcriptionally upregulates the ORMDL3 promoter (transcriptional regulation; ORMDL3 DNA). chromatin immunoprecipitation assay, epithelial cell of lung, lung adenocarcinoma cell line, PMID 22546552
ORMDL3 physically associates with EEF1A1 (physical association; ORMDL3 DNA). two hybrid, PMID 16169070
ORMDL3 physically associates with SPTLC1 (physical association; ORMDL3 DNA). anti tag coimmunoprecipitation, epithelial cell, embryonic kidney cell line, PMID 20182505
ORMDL3 physically associates with SPTLC1 (physical association; ORMDL3 DNA). coimmunoprecipitation, epithelial cell, embryonic kidney cell line, PMID 20182505
SULT1E1 transcriptionally upregulates the ORMDL3 promoter (transcriptional regulation; ORMDL3 DNA). chromatin immunoprecipitation assay, epithelial cell of lung, lung adenocarcinoma cell line, PMID 22546552